Reaction: H+ + NADPH + O2 + 4-Hydroxyphenylacetonitrile <-> H2O + NADP+ + 4-Hydroxymandelonitrile (SABIO-RK)

Prunus mume: phenylacetaldehyde oxime monooxygenase (EC 1.14.14.44), CYP71AN24 (A0A068Q609). Source: Identification and characterization of CYP79D16 and CYP71AN24 catalyzing the first and second steps in L-phenylalanine- derived cyanogenic glycoside biosynthesis in the Japanese apricot, Prunus mume Sieb. et Zucc (PMID 25015725).
  O2 + NADPH + 4-Hydroxyphenylacetonitrile + H+ => 4-Hydroxymandelonitrile + H2O + NADP+